ephedrine biosynthesis (MetaCyc pathway; reactions matched in BKMS-react)

1. L-phenylalanine = trans-cinnamate + NH3
   enzyme: aspartate ammonia-lyase (EC 4.3.1.1) [Escherichia coli K-12 aspA; Bacillus subtilis subsp. subtilis str. 168 ansB]; tyrosine ammonia-lyase (EC 4.3.1.23); phenylalanine ammonia-lyase (EC 4.3.1.24) [Arabidopsis thaliana PAL1, PAL2, PAL3, PAL4]; phenylalanine/tyrosine ammonia-lyase (EC 4.3.1.25); L-tryptophan ammonia lyase (EC 4.3.1.31)
   note: natural substrates
   ids: KEGG R00697; MetaCyc PHENYLALANINE-AMMONIA-LYASE-RXN; SABIO-RK 1076; BRENDA BR3427
2. Benzoate + Acetate + NADH + H+ <=> trans-Cinnamate + 2 H2O + NAD+
   enzyme: no enzyme assigned
   note: beta-oxidation, three-step reaction (addition of water, oxidation, cleavage); natural substrates
   ids: KEGG R01426; MetaCyc RXN-9336
3. Benzoate + Pyruvate <=> Pyruvophenone + CO2
   enzyme: no enzyme assigned
   note: benzoate may be thioesterified (benzoyl-CoA [CPD:C00512]); natural substrates
   ids: KEGG R09088; MetaCyc RXN-9337
4. (-)-Norephedrine + S-Adenosyl-L-methionine <=> Ephedrine + S-Adenosyl-L-homocysteine
   enzyme:  (EC 2.1.1.M76);  (EC 2.1.1)
   note: natural substrates
   ids: KEGG R08467; MetaCyc RXN-9341
5. D-Cathine + S-Adenosyl-L-methionine <=> (+)-(1S,2S)-Pseudoephedrine + S-Adenosyl-L-homocysteine
   enzyme:  (EC 2.1.1);  (EC 2.1.1.M76)
   note: natural substrates
   ids: KEGG R08465; MetaCyc RXN-9342
6. S-adenosyl-L-methionine + (1R,2S)-ephedrine = (1R,2S)-N-methylephedrine + S-adenosyl-L-homocysteine + H+
   enzyme:  (EC 2.1.1.M76)
   note: natural substrates
   ids: MetaCyc RXN-21528
7. S-adenosyl-L-methionine + (1S,2S)-pseudoephedrine = S-adenosyl-L-homocysteine + (+)-(1S,2S)-N-methylpseudoephedrine + H+
   enzyme:  (EC 2.1.1.M76)
   note: natural substrates
   ids: MetaCyc RXN-21529
8. L-glutamate + 1-phenyl-1,2-propanedione = 2-oxoglutarate + (S)-cathinone
   enzyme:  (EC 2.6.1)
   note: This reaction is unbalanced. It appears as unbalanced in literature.|CITS: [Yamasaki73]|; natural substrates
   ids: MetaCyc RXN-9338
9. (1R,2S)-norephedrine + NAD+ = (S)-cathinone + NADH + H+
   enzyme:  (EC 1.1.1)
   note: natural substrates
   ids: MetaCyc RXN-9339
10. (1S,2S)-norpseudoephedrine + NAD+ = (S)-cathinone + NADH + H+
   enzyme:  (EC 1.1.1)
   note: natural substrates
   ids: MetaCyc RXN-9340
Gene names in square brackets are Swiss-Prot proteins with that EC number.